Increase, Ecdysone receptor hyperactivation leads to Increase, Mis-timed ecdysone receptor-responsive nuclear receptor cascade
Key event relationship 3640, AOP-Wiki
Upstream event: Increase, Ecdysone receptor hyperactivation
Downstream event: Increase, Mis-timed ecdysone receptor-responsive nuclear receptor cascade

Part of:
- Ecdysone receptor hyperactivation leading to mortality via mis-timed activation of nuclear receptor cascade (AOP 342)